Text mining of the figure suggests these Homo sapiens genes: IL6, TGFBR1, TGFBR2, STAT3, STAT6, ZNF341, ERBIN, CARD11, BCL10, MALT1, TRAF6, TAB2, TAB3, DOCK8

Caption: Signaling pathways and associated genes with mutations linked to hyper-IgE syndrome. (A) Components of cytokine signaling such as STAT3, ZNF341, STAT6, IL6R, and IL6ST; (B) TGF-β signaling pathway genes, including TGFBR1, TGFBR2, and ERBIN; (C) the antigen receptor signaling molecule CARD11; and (D) the actin cytoskeleton signaling molecule DOCK8. These pathways highlight the major molecular mechanisms currently identified which contribute to the clinical phenotypes of hyper-IgE syndrome. HIES genes are highlighted in red boxes or in red font and phosphorylation is indicated by yellow circles. JAK, Janus Kinase; STAT, Signal Transducer and Activator of Transcription; ZNF, zinc-finger; IL, Interleukin; ST, Signal Transducer; TGFBR, Transforming Growh Factor Beta Receptor; NF-κB, Nuclear Factor kappa-light-chain-enhancer of activated B cells; SMAD, Suppressor of Mothers Against Decapentaplegic; ERBIN, Erbb2 Interacting Protein; A20, Tumor Necrosis Factor; Alpha-Induced Protein 3; TCR, T Cell Receptor; PKC, Protien Kinase C; CARD11, Caspase recruitment domain-containing protein 11; Bcl10, B-cell lymphoma/leukemia 11; MALT1, Mucosa-associated lymphoid tissue lymphoma translocation protein 1; TRAF6, TNF receptor associated factor 6; TAB2/3, TGFb activated kinase 1 binding protein 2; TAK1, TGFb-activated kinase 1; CYLD, Cylindromatosis deubiquitinase; IKK, Inhibitor of nuclear factor kappa-B kinase; DOCK8, Dedicator of cytokinesis protein 8; WIP, WAS/WASL-interacting protein; WASP, Wiskott–Aldrich syndrome protein; ARP, actin-related protein
Paper: The genetics of hyper IgE syndromes. Randa AlYafie, et al. Front Immunol. 2025;16(NA). PMC11876172, F1
Pathway figure: Signaling pathways and associated genes with mutations linked to hyper-IgE syndrome
